C8x-C8y:*-C6a:C8x+N4y-C8x+N4y
KEGG reaction class RC00409 (atom-type changes at the reaction centre, the different atoms and the matched atoms)

## Substrate-product pairs
- UMP / Orotidine 5'-phosphate

## Reactions
- Orotidine 5'-phosphate <=> UMP + CO2 (R00965)

## Pathways
- Pyrimidine metabolism (rn00240)
- Metabolic pathways (rn01100)
- Biosynthesis of cofactors (rn01240)

## Orthologs
- orotidine-5'-phosphate decarboxylase [EC:4.1.1.23] (K01591)
- uridine monophosphate synthetase [EC:2.4.2.10 4.1.1.23] (K13421)
